Organism: Lindbergichthys nudifrons (Gaudy notothen) (Lepidonotothen nudifrons)

Sub-pathway: (S)-lactate from pyruvate
Step 1 of 1: L-lactate dehydrogenase A chain, gene ldha, UniProt O93545, EC 1.1.1.27
  (S)-lactate + NAD(+) <=> pyruvate + NADH + H(+) [RHEA:23444]
  Location: Cytoplasm
  Evidence for the pathway: by similarity

Pathway: pyruvate fermentation to lactate (fermentation) in Lindbergichthys nudifrons (Gaudy notothen) (Lepidonotothen nudifrons).
